MNXR203218: reaction in the MetaNetX namespace

Reaction: S-adenosyl-L-homocysteine + H(+) + (S)-6-O-methylnorprotosinomenine = S-adenosyl-L-methionine + (S)-norprotosinomenine
Mass and charge balanced.
Compounds:
- S-adenosyl-L-homocysteine (MNXM1102167; chebi:57856), C14H20N6O5S, charge 0, SMILES NC1=NC=NC2=C1N=CN2[C@@H]1O[C@H](CSCC[C@H]([NH3+])C(=O)[O-])[C@@H](O)[C@H]1O
- H(+) (MNXM1; mnx:PROTON), H, charge 1, SMILES [H+]
- (S)-6-O-methylnorprotosinomenine (MNXM814664; chebi:231632), C19H24NO4, charge 1, SMILES COC1=CC2=C(C=C1OC)[C@H](CC1=CC(O)=C(OC)C=C1)[NH2+]CC2
- S-adenosyl-L-methionine (MNXM1363767; chebi:59789), C15H23N6O5S, charge 1, SMILES C[S+](CC[C@H]([NH3+])C(=O)[O-])C[C@H]1O[C@@H](N2C=NC3=C2N=CN=C3N)[C@H](O)[C@@H]1O
- (S)-norprotosinomenine (MNXM819139; chebi:231630), C18H22NO4, charge 1, SMILES COC1=CC2=C(C=C1O)CC[NH2+][C@H]2CC1=CC(O)=C(OC)C=C1

The same reaction in each source database:
- Rhea 80695: (S)-norprotosinomenine + S-adenosyl-L-methionine = (S)-6-O-methylnorprotosinomenine + S-adenosyl-L-homocysteine + H(+)
